Dysfunctions in canonical Wnt-Signaling contribute to the neuropathology of Alzheimer disease (AD)
Multi-Loop Model of Alzheimer Disease: An Integrated Perspective on the Wnt/GSK3β, α-Synuclein, and Type 3 Diabetes Hypotheses. Nicholas G. Norwitz, et al. Front Aging Neurosci. 2019;11:184. PMC6685392, F1

Dysfunctions in canonical Wnt-Signaling contribute to the neuropathology of Alzheimer disease (AD). (A) Functional Wnt and Nonamyloidogenic Processing—Glycogen Synthase Kinase 3β (GSK3β) is a constitutively active kinase that phosphorylates and targets β-catenin for proteasomal degradation. The binding of Wnt ligands to LDL Receptor-Related Protein 6 (LRP6) and Frizzled induces the receptor pair to bind Dishevelled (DVL), a protein that serves as a docking platform for GSK3β. The sequestration of GSK3β by the Wnt receptor complex permits β-catenin to accumulate and translocate into the nucleus, where it binds transcription factors to induce gene expression. This includes promoting anti-amyloidogenic α-secretase expression (blue mRNA) and inhibiting pro-amyloidogenic β-secretase expression. (B) Dysfunctional Wnt, Amyloidogenic Processing, and Tau Hyperphosphorylation—The LRP6 antagonist, Dickkopf 1 (DKK1), prevents Wnt-induced GSK3β inhibition (broken red line). Thus, (i) GSK3β causes β-catenin depletion, contributing to a decrease in α-secretase expression and increase in β-secretase expression (red mRNA). In addition, (ii) GSK3β phosphorylates the intracellular domain of Amyloid Precursor Protein (APP), making APP a better substrate for β-secretase and further promoting amyloidogenic processing and the production of Amyloid β (Aβ) by β- and γ-secretase. Aβ inhibits Frizzled and induces DKK1 expression to feedback and prevent GSK3β inhibition (broken red line). Aβ also forms extracellular plaques. The leftover phosphorylated APP Intracellular Domain (p-AICD) induces GSK3β expression. Finally, (iii) GSK3β, also known as Tau Kinase I, phosphorylates tau, contributing to microtubule instability and to the formation of neurotoxic oligomers and phospho-tau (p-tau) Neurofibrillary Tangles (NFTs). (C) Human Neuropathological and Genetic Data are Consistent with the Wnt/GSK3β Model of AD—In the Alzheimer brain, as compared to the healthy aged brain, the levels and activities of Wnt-signaling components are indicative of pathway hypoactivity: DKK1 levels are elevated, LRP6 levels are reduced, GSK3β activity is high, and β-catenin is depleted. Furthermore, LRP6 loss-of-function and GSK3β gain-of-function alleles are risk factors for AD.

Candidate Homo sapiens genes, from OCR of the figure and alias matching: LRP6, DKK1, GSK3B, APP, CTNNB1
